Curated chemical-gene interactions, Comparative Toxicogenomics Database
Organism: Mus musculus

The compound results in decreased activity of protein:
- P2rx4 (PMID 30545933)

Effects on cell and tissue processes:
- the compound inhibits the reaction [[Ivermectin co-treated with Adenosine Triphosphate] results in increased positive regulation of cytosolic calcium ion concentration], in Microglia, Cell Line, Transformed (PMID 30545933)

Compound: N-(p-methylphenylsulfonyl)phenoxazine (MeSH C577936)
